# MRS1220
Type: synthetic organic

Targets:
1. A2B receptor [ADORA2B] (antagonist; pKi 6.5; human; PMID 15194002)
2. A3 receptor [ADORA3] (antagonist, selective; pKi 8.2-9.2; human; PMID 9364471, 8863790, 16553647, 11226132)